Calm1: innate immunity interactions
Curated in InnateDB. Organism: Mus musculus.

- Cam1 physically associates with Ace (physical association). coimmunoprecipitation, epithelial cell, PMID 16096279